Possible Homo sapiens genes, matched automatically to the figure's text: CYP27A1, CYP46A1, CYP11A1, CYP21A2, CYP17A1, CYP19A1

Caption: Neurosteroid synthesis in the retina. The drawing report of the metabolic pathway leading to estradiol synthesis within the retina (, ). The steroidogenic enzymes already identified for their mRNA, activity or immunolocalization are indicated within yellow boxes. The enzymes still lacking of identification are indicated within the grey boxes. Dotted lines indicate so far unclear enzymatic activities. Abbreviations: 3β-HSD, 3β-hydroxysteroid dehydrogenase; 3α-HSD, 3α-hydroxysteroid dehydrogenase; 5αDH-DOC, 5 alpha-dihydrodeoxycorticosterone; 5αDHP, 5α-dihydroprogesterone; 5α-R, 5α-Reductase; 17β-HSD1, 17β-hydroxysteroid dehydrogenases 1; 17β-HSD4, 17β-hydroxysteroid dehydrogenases 4; 17β-HSD5, 17β-hydroxysteroid dehydrogenases 5; DHEA, dehydroepiandrosterone; DHT, dihydrotestosterone; DOC, deoxycorticosterone; HMG-CoA, hydroxymethylglutaryl-CoA; HMGCoA-R, hydroxymethylglutaryl-CoA reductase.
Paper: Gonadal Hormones and Retinal Disorders: A Review. Raffaele Nuzzi, et al. Front Endocrinol (Lausanne). 2018;9:66. PMC5840201, F1
Pathway figure: Neurosteroid synthesis in the retina
